EC 4.2.1.113: o-succinylbenzoate synthase (BRENDA) (part 1 of 2)
Reaction: (1R,6R)-6-hydroxy-2-succinylcyclohexa-2,4-diene-1-carboxylate = 2-succinylbenzoate + H2O
Class: Lyases > Carbon-oxygen lyases > Hydro-lyases
Synonyms: AaOSBS, ExiOSBS, menC, Mtb-OSBS, o-succinylbenzoate synthase, o-succinylbenzoic acid synthase, OSB synthase, OSBS
BRENDA pathways: vitamin K metabolism
KEGG pathways: Biosynthesis of secondary metabolites; Ubiquinone and other terpenoid-quinone biosynthesis
MetaCyc pathways: 2-carboxy-1,4-naphthoquinol biosynthesis

Thompson, T.B.; Garrett, J.B.; Taylor, E.A.; Meganathan, R.; Gerlt, J.A.; Rayment, I. Evolution of enzymatic activity in the enolase superfamily: structure of o-succinylbenzoate synthase from Escherichia coli in complex with Mg2+ and o-succinylbenzoate (2000), Biochemistry, 39, 10662-10676.
Organisms: Escherichia coli
Protein: menC (P29208)
Natural substrates and products: 2-succinyl-6-hydroxy-2,4-cyclohexadiene-1-carboxylic acid => 4-(2-carboxyphenyl)-4-oxobutyrate + H2O; involved in the menaquinone biosynthetic pathway
Substrates and products: 2-succinyl-6-hydroxy-2,4-cyclohexadiene-1-carboxylic acid -> 4-(2-carboxyphenyl)-4-oxobutyrate + H2O
Metals and ions: Mg2+ (essential for activity)
Molecular weight: 35760 Da (mass spectrometry)
Crystal structure: crystallization of the apoenzyme and a complex with Mg2+ and 4-(2-carboxyphenyl)-4-oxobutyrate
Cloning: expression of a recombinant enzyme in Escherichia coli
Purification: purification of a recombinant His-tagged enzyme by affinity chromatography followed by tag cleavage and anion-exchange chromatography
Names used: OSBS

Klenchin, V.A.; Taylor Ringia, E.A.; Gerlt, J.A.; Rayment, I. Evolution of enzymatic activity in the enolase superfamily: structural and mutagenic studies of the mechanism of the reaction catalyzed by o-succinylbenzoate synthase from Escherichia coli (2003), Biochemistry, 42, 14427-14433.
Organisms: Escherichia coli
Protein: menC (P29208)
Natural substrates and products: 2-succinyl-6-hydroxy-2,4-cyclohexadiene-1-carboxylic acid => 4-(2-carboxyphenyl)-4-oxobutyrate + H2O; involved in the menaquinone biosynthetic pathway
Substrates and products: 2-succinyl-6-hydroxy-2,4-cyclohexadiene-1-carboxylic acid -> 4-(2-carboxyphenyl)-4-oxobutyrate + H2O
Metals and ions: Mg2+ (required for activity)
Variants: K133A (inactive mutant); K133R (inactive mutant); K133S (inactive mutant); K235A (inactive mutant); K235R (inactive mutant); K235S (inactive mutant)
Molecular weight: 37740 Da (mass spectrometry)
Crystal structure: co-crystallization of the K133R mutant with 2-succinyl-6-hydroxy-2,4-cyclohexadiene-1-carboxylic acid
Cloning: expression in Escherichia coli of several recombinant mutant enzymes
Names used: OSBS

Weische, A.; Garvert, W.; Leistner, E. Biosynthesis of o-succinylbenzoic acid. II.: Properties of o-succinylbenzoic acid synthase, an enzyme involved in vitamin K2 biosynthesis (1987), Arch. Biochem. Biophys., 256, 223-231.
Organisms: Escherichia coli, Escherichia coli AN 154
Cofactors: thiamine diphosphate (tightly bound to the enzyme) [Escherichia coli]
Metals and ions: Mn2+ (restores activity of enzyme inactivated by EDTA) [Escherichia coli]
Inhibitors (-): EDTA (loses all activity during treatment with EDTA, activity is most efficiently restored by Mn2+) [Escherichia coli]
Subunits: x * 66500, SDS-PAGE [Escherichia coli]
Molecular weight: 66500 Da (x * 66500, SDS-PAGE) [Escherichia coli]; 195500 Da (gel filtration) [Escherichia coli]
pH optimum: 8.2 [Escherichia coli]
pH range: 7.5-9 (pH 7.5: about 60% of maximal activity, pH 9.0: about 60% of maximal activity) [Escherichia coli]
Temperature optimum: 50 °C [Escherichia coli]
Temperature range: 37-60 °C (about 30% of maximal activity at 37°C and at 60°C) [Escherichia coli]
Names used: o-succinylbenzoic acid synthase [Escherichia coli]; OSB synthase [Escherichia coli]

Taylor Ringia, E.A.; Garrett, J.B.; Thoden, J.B.; Holden, H.M.; Rayment, I.; Gerlt, J.A. Evolution of enzymatic activity in the enolase superfamily: functional studies of the promiscuous o-succinylbenzoate synthase from Amycolatopsis (2004), Biochemistry, 43, 224-229.
Organisms: Amycolatopsis sp.
Natural substrates and products: (1R,6R)-2-succinyl-6-hydroxy-2,4-cyclohexadiene-1-carboxylate -> 4-(2-carboxyphenyl)-4-oxobutanoic acid + H2O (reaction in menaquinone biosynthetic pathway)
Substrates and products: (1R,6R)-2-succinyl-6-hydroxy-2,4-cyclohexadiene-1-carboxylate -> 4-(2-carboxyphenyl)-4-oxobutanoic acid + H2O; the enzyme also shows N-acylamino acid racemase activity, with the optimal substrate being the enantiomers of N-acetyl methionine
KM: 0.48 mM for (1R,6R)-2-succinyl-6-hydroxy-2,4-cyclohexadiene-1-carboxylate
kcat: 120 s-1 for (1R,6R)-2-succinyl-6-hydroxy-2,4-cyclohexadiene-1-carboxylate
Variants: K163R (no o-succinylbenzoate synthase activity and no N-acylamino acid racemase activity, mutant enzyme catalyzes the stereospecific exchange of the alpha-hydrogen of N-succinyl-(S)-phenylglycine with solvent hydrogen); K163S (no o-succinylbenzoate synthase activity and no N-acylamino acid racemase activity, mutant enzyme catalyzes the stereospecific exchange of the alpha-hydrogen of N-succinyl-(S)-phenylglycine with solvent hydrogen); K263R (no o-succinylbenzoate synthase activity and no N-acylamino acid racemase activity, mutant enzyme catalyzes the stereospecific exchange of the alpha-hydrogen of N-succinyl-(R)-phenylglycine with solvent hydrogen); K263S (no o-succinylbenzoate synthase activity and no N-acylamino acid racemase activity, mutant enzyme catalyzes the stereospecific exchange of the alpha-hydrogen of N-succinyl-(R)-phenylglycine with solvent hydrogen)

Thoden, J.B.; Taylor Ringia, E.A.; Garrett, J.B.; Gerlt, J.A.; Holden, H.M.; Rayment, I. Evolution of enzymatic activity in the enolase superfamily: structural studies of the promiscuous o-succinylbenzoate synthase from Amycolatopsis (2004), Biochemistry, 43, 5716-5727.
Organisms: Amycolatopsis sp., Amycolatopsis sp. T-1-60
Crystal structure: hanging-drop vapor diffusion method, the best crystals are observed growing at room temperature from poly(ethylene glycol) 8000 at pH 8.0, space group R32 with unit cell dimensions of a = b = 216.0 A and c = 261.0 A and contains 4 subunits in the asymmetric unit. Three-dimensional structures of liganded complexes of the enzyme with o-succinylbenzoate, N-acetylmethionine, N-succinylmethionine, succinylphenylglycine to 2.2, 2.3, 2.1, and 1.9 A resolution, respectively [Amycolatopsis sp.]

Glasner, M.E.; Fayazmanesh, N.; Chiang, R.A.; Sakai, A.; Jacobson, M.P.; Gerlt, J.A.; Babbitt, P.C. Evolution of structure and function in the o-succinylbenzoate synthase/N-acylamino acid racemase family of the enolase superfamily (2006), J. Mol. Biol., 360, 228-250.
Organisms: Amycolatopsis sp.
Natural substrates and products: (1R,6R)-2-succinyl-6-hydroxy-2,4-cyclohexadiene-1-carboxylate -> 4-(2-carboxyphenyl)-4-oxobutanoic acid + H2O (menaquinone pathway)
Substrates and products: (1R,6R)-2-succinyl-6-hydroxy-2,4-cyclohexadiene-1-carboxylate -> 4-(2-carboxyphenyl)-4-oxobutanoic acid + H2O (menaquinone pathway, presence in species lacking the menaquinone pathway suggests additional roles in amino acid racemization)
KM: substrate affinity is as much as 40fold higher for Escherichia coli OSBS than for OSBS of Amycolatopsis, also stated by analysis on phylogeny, structure, sequence conservation
Specific activity: specificity maintained with little conservation of ligand-contacting residues despite of extensive structural variation in orthologous proteins
Crystal structure: striking differences in overall structure, altered oligomeric structure, length variation, orientation of the capping domain, active site structure, differences in substrate binding, conformation and position of the 20s loop structure, evolution of new protein functions by promiscuous binding and reactions with new substrates due to structural flexibility
Names used: o-succinylbenzoate synthase; OSBS

Pulaganti, M.; Banaganapalli, B.; Mulakayala, C.; Chitta, S.K.; C M, A. Molecular modeling and docking studies of O-succinylbenzoate synthase of M. tuberculosis - a potential target for antituberculosis drug design (2014), Appl. Biochem. Biotechnol., 172, 1407-1432.
Organisms: Mycobacterium tuberculosis, Mycobacterium tuberculosis H37Rv
Protein: gene menC [Mycobacterium tuberculosis, Mycobacterium tuberculosis H37Rv]
Natural substrates and products: (1R,6R)-6-hydroxy-2-succinylcyclohexa-2,4-diene-1-carboxylate -> 2-succinylbenzoate + H2O [Mycobacterium tuberculosis, Mycobacterium tuberculosis H37Rv]
Inhibitors (-): docking of potential inhibitors, inhibitor development via competitive binding of the substrate, overview. Design of a substrate-based analogue, evaluation of auxiliary molecule interaction energies through molecular docking and molecular dynamic simulation studies [Mycobacterium tuberculosis]
Function: metabolism (the enzyme is important in the menaquinone biosynthesis) [Mycobacterium tuberculosis]; Lys108, Asn140, Asp138, Lys110, Glu189, Ser236, Asp188, Arg27, Tyr52, and Ser237 are highly conserved and may play a vital role as active residues [Mycobacterium tuberculosis]
Subunits: three-dimensional structure modeling taking crystal structure of the enzyme from Thermobifida fusca YX (PDB ID 2OPJ) as the template, overview [Mycobacterium tuberculosis]
Cloning: gene menC, phylogenetic analysis [Mycobacterium tuberculosis]
Application: drug development (the enzyme plays a major role in menaquinone biosynthesis and is one of the major potential drug targets for development of antibiotics) [Mycobacterium tuberculosis]
Names used: OSBS [Mycobacterium tuberculosis]

Brizendine, A.M.; Odokonyero, D.; McMillan, A.W.; Zhu, M.; Hull, K.; Romo, D.; Glasner, M.E. Promiscuity of Exiguobacterium sp. AT1b o-succinylbenzoate synthase illustrates evolutionary transitions in the OSBS family (2014), Biochem. Biophys. Res. Commun., 450, 679-684.
Organisms: Exiguobacterium sp., Exiguobacterium sp. AT1b
Natural substrates and products: (1R,6R)-6-hydroxy-2-succinylcyclohexa-2,4-diene-1-carboxylate -> 2-succinylbenzoate + H2O [Exiguobacterium sp., Exiguobacterium sp. AT1b]; the enzyme from Exiguobacterium sp. also shows N-succinylamino acid racemization activity, efficiency for the reaction is 0.041 mM/s. But the o-succinylbenzoate synthase activity is the only biologically relevant activity. Modeling of substrate and product binding, active site docking, overview [Exiguobacterium sp., Exiguobacterium sp. AT1b]
Metals and ions: Mn2+ (required) [Exiguobacterium sp.]
KM: 0.02 mM for (1R,6R)-6-hydroxy-2-succinylcyclohexa-2,4-diene-1-carboxylate (pH 8.0, 25°C, recombinant enzyme) [Exiguobacterium sp.]
kcat: 51 s-1 for (1R,6R)-6-hydroxy-2-succinylcyclohexa-2,4-diene-1-carboxylate (pH 8.0, 25°C, recombinant enzyme) [Exiguobacterium sp.]
kcat/KM: catalytic efficiency for the N-succinylamino acid racemization reaction is 0.041 mM/s [Exiguobacterium sp.]; 2600 mM-1 s-1 for (1R,6R)-6-hydroxy-2-succinylcyclohexa-2,4-diene-1-carboxylate (pH 8.0, 25°C, recombinant enzyme) [Exiguobacterium sp.]
Function: evolution (the enzyme belongs to the NSAR/OSBS subfamily of enzymes, the enzyme from Exiguobacterium sp. shows both o-succinylbenzoate synthase and N-succinylamino acid racemization activities. The N-succinylamino acid racemization activity originates as a promiscuous activity in an ancestor of the NSAR/OSBS subfamily. ExiOSBS diverged from the NSAR/OSBS subfamily before NSAR emerged as a biologically relevant activity) [Exiguobacterium sp.]; metabolism (the enzyme is involved in menaquinone synthesis) [Exiguobacterium sp.]
pH optimum: 8 (assay at) [Exiguobacterium sp.]
Temperature optimum: 25 °C (assay at) [Exiguobacterium sp.]
Cloning: ExiOSBS is encoded in the menaquinone synthesis operon, phylogenetic analysis and tree of the NSAR/OSBS subfamily, expression of N-terminally His-tagged enzyme in Escherichia coli strain BW25113 menC- [Exiguobacterium sp.]
Purification: recombinant N-terminally His-tagged enzyme from Escherichia coli strain BW25113 menC- by metal affinity chromatography [Exiguobacterium sp.]
Names used: ExiOSBS [Exiguobacterium sp.]; OSBS [Exiguobacterium sp.]

Zhu, W.W.; Wang, C.; Jipp, J.; Ferguson, L.; Lucas, S.N.; Hicks, M.A.; Glasner, M.E. Residues required for activity in Escherichia coli o-succinylbenzoate synthase (OSBS) are not conserved in all OSBS enzymes (2012), Biochemistry, 51, 6171-6181.
Organisms: Escherichia coli
Protein: gene menC
Natural substrates and products: (1R,6R)-6-hydroxy-2-succinylcyclohexa-2,4-diene-1-carboxylate -> 2-succinylbenzoate + H2O
KM: 0.0096 mM for (1R,6R)-6-hydroxy-2-succinylcyclohexa-2,4-diene-1-carboxylate (pH 8.0, 25°C, recombinant mutant G16P/V17F/V18R/L19T/R20S/D21F/R22G/R23T/L24QL48A); 0.01 mM for (1R,6R)-6-hydroxy-2-succinylcyclohexa-2,4-diene-1-carboxylate (pH 8.0, 25°C, recombinant mutant I265A); 0.012 mM for (1R,6R)-6-hydroxy-2-succinylcyclohexa-2,4-diene-1-carboxylate (pH 8.0, 25°C, recombinant wild-type enzyme); 0.013 mM for (1R,6R)-6-hydroxy-2-succinylcyclohexa-2,4-diene-1-carboxylate (pH 8.0, 25°C, recombinant mutant L19A); 0.021 mM for (1R,6R)-6-hydroxy-2-succinylcyclohexa-2,4-diene-1-carboxylate (pH 8.0, 25°C, recombinant mutant S262G); 0.029 mM for (1R,6R)-6-hydroxy-2-succinylcyclohexa-2,4-diene-1-carboxylate (pH 8.0, 25°C, recombinant mutant S264A); 0.036 mM for (1R,6R)-6-hydroxy-2-succinylcyclohexa-2,4-diene-1-carboxylate (pH 8.0, 25°C, recombinant mutant L109A); 0.051 mM for (1R,6R)-6-hydroxy-2-succinylcyclohexa-2,4-diene-1-carboxylate (pH 8.0, 25°C, recombinant mutant F51Y); 0.051 mM for (1R,6R)-6-hydroxy-2-succinylcyclohexa-2,4-diene-1-carboxylate (pH 8.0, 25°C, recombinant mutant S262A/S263A/S264A/I265A); 0.052 mM for (1R,6R)-6-hydroxy-2-succinylcyclohexa-2,4-diene-1-carboxylate (pH 8.0, 25°C, recombinant mutant L48M); 0.073 mM for (1R,6R)-6-hydroxy-2-succinylcyclohexa-2,4-diene-1-carboxylate (pH 8.0, 25°C, recombinant mutant L48M/F51Y); 0.08 mM for (1R,6R)-6-hydroxy-2-succinylcyclohexa-2,4-diene-1-carboxylate (pH 8.0, 25°C, recombinant mutant R159M); 0.089 mM for (1R,6R)-6-hydroxy-2-succinylcyclohexa-2,4-diene-1-carboxylate (pH 8.0, 25°C, recombinant mutant L48A/F51A); 0.099 mM for (1R,6R)-6-hydroxy-2-succinylcyclohexa-2,4-diene-1-carboxylate (pH 8.0, 25°C, recombinant mutant V233N); 0.111 mM for (1R,6R)-6-hydroxy-2-succinylcyclohexa-2,4-diene-1-carboxylate (pH 8.0, 25°C, recombinant mutant L48A); 0.122 mM for (1R,6R)-6-hydroxy-2-succinylcyclohexa-2,4-diene-1-carboxylate (pH 8.0, 25°C, recombinant mutant F51A); 0.158 mM for (1R,6R)-6-hydroxy-2-succinylcyclohexa-2,4-diene-1-carboxylate (pH 8.0, 25°C, recombinant mutant S263G); 0.206 mM for (1R,6R)-6-hydroxy-2-succinylcyclohexa-2,4-diene-1-carboxylate (pH 8.0, 25°C, recombinant mutant T291S); 0.343 mM for (1R,6R)-6-hydroxy-2-succinylcyclohexa-2,4-diene-1-carboxylate (pH 8.0, 25°C, recombinant mutant S262T)
kcat: 0.4 s-1 for (1R,6R)-6-hydroxy-2-succinylcyclohexa-2,4-diene-1-carboxylate (pH 8.0, 25°C, recombinant mutant G16P/V17F/V18R/L19T/R20S/D21F/R22G/R23T/L24QL48A); 0.9 s-1 for (1R,6R)-6-hydroxy-2-succinylcyclohexa-2,4-diene-1-carboxylate (pH 8.0, 25°C, recombinant mutant R159M); 2.7 s-1 for (1R,6R)-6-hydroxy-2-succinylcyclohexa-2,4-diene-1-carboxylate (pH 8.0, 25°C, recombinant mutant S262A/S263A/S264A/I265A); 2.9 s-1 for (1R,6R)-6-hydroxy-2-succinylcyclohexa-2,4-diene-1-carboxylate (pH 8.0, 25°C, recombinant mutant L109A); 3.9 s-1 for (1R,6R)-6-hydroxy-2-succinylcyclohexa-2,4-diene-1-carboxylate (pH 8.0, 25°C, recombinant mutant L19A); 6 s-1 for (1R,6R)-6-hydroxy-2-succinylcyclohexa-2,4-diene-1-carboxylate (pH 8.0, 25°C, recombinant mutant I265A); 10 s-1 for (1R,6R)-6-hydroxy-2-succinylcyclohexa-2,4-diene-1-carboxylate (pH 8.0, 25°C, recombinant mutant S262G); 11 s-1 for (1R,6R)-6-hydroxy-2-succinylcyclohexa-2,4-diene-1-carboxylate (pH 8.0, 25°C, recombinant mutant L48A/F51A); 12 s-1 for (1R,6R)-6-hydroxy-2-succinylcyclohexa-2,4-diene-1-carboxylate (pH 8.0, 25°C, recombinant mutant S264A); 14 s-1 for (1R,6R)-6-hydroxy-2-succinylcyclohexa-2,4-diene-1-carboxylate (pH 8.0, 25°C, recombinant mutant L48A); 18 s-1 for (1R,6R)-6-hydroxy-2-succinylcyclohexa-2,4-diene-1-carboxylate (pH 8.0, 25°C, recombinant mutant F51Y); 24 s-1 for (1R,6R)-6-hydroxy-2-succinylcyclohexa-2,4-diene-1-carboxylate (pH 8.0, 25°C, recombinant wild-type enzyme); 27 s-1 for (1R,6R)-6-hydroxy-2-succinylcyclohexa-2,4-diene-1-carboxylate (pH 8.0, 25°C, recombinant mutant L48M/F51Y); 29 s-1 for (1R,6R)-6-hydroxy-2-succinylcyclohexa-2,4-diene-1-carboxylate (pH 8.0, 25°C, recombinant mutant L48M); 49 s-1 for (1R,6R)-6-hydroxy-2-succinylcyclohexa-2,4-diene-1-carboxylate (pH 8.0, 25°C, recombinant mutant F51A); 65 s-1 for (1R,6R)-6-hydroxy-2-succinylcyclohexa-2,4-diene-1-carboxylate (pH 8.0, 25°C, recombinant mutant S262T); 67 s-1 for (1R,6R)-6-hydroxy-2-succinylcyclohexa-2,4-diene-1-carboxylate (pH 8.0, 25°C, recombinant mutant T291S); 73 s-1 for (1R,6R)-6-hydroxy-2-succinylcyclohexa-2,4-diene-1-carboxylate (pH 8.0, 25°C, recombinant mutant S263G); 94 s-1 for (1R,6R)-6-hydroxy-2-succinylcyclohexa-2,4-diene-1-carboxylate (pH 8.0, 25°C, recombinant mutant V233N)
kcat/KM: 3.8 mM-1 s-1 for (1R,6R)-6-hydroxy-2-succinylcyclohexa-2,4-diene-1-carboxylate (pH 8.0, 25°C, recombinant mutant G288A); 11 mM-1 s-1 for (1R,6R)-6-hydroxy-2-succinylcyclohexa-2,4-diene-1-carboxylate (pH 8.0, 25°C, recombinant mutant R159M); 43 mM-1 s-1 for (1R,6R)-6-hydroxy-2-succinylcyclohexa-2,4-diene-1-carboxylate (pH 8.0, 25°C, recombinant mutant G16P/V17F/V18R/L19T/R20S/D21F/R22G/R23T/L24QL48A); 53 mM-1 s-1 for (1R,6R)-6-hydroxy-2-succinylcyclohexa-2,4-diene-1-carboxylate (pH 8.0, 25°C, recombinant mutant S262A/S263A/S264A/I265A); 80 mM-1 s-1 for (1R,6R)-6-hydroxy-2-succinylcyclohexa-2,4-diene-1-carboxylate (pH 8.0, 25°C, recombinant mutant L109A); 130 mM-1 s-1 for (1R,6R)-6-hydroxy-2-succinylcyclohexa-2,4-diene-1-carboxylate (pH 8.0, 25°C, recombinant mutant L48A); 130 mM-1 s-1 for (1R,6R)-6-hydroxy-2-succinylcyclohexa-2,4-diene-1-carboxylate (pH 8.0, 25°C, recombinant mutant L48A/F51A); 190 mM-1 s-1 for (1R,6R)-6-hydroxy-2-succinylcyclohexa-2,4-diene-1-carboxylate (pH 8.0, 25°C, recombinant mutant S262T); 300 mM-1 s-1 for (1R,6R)-6-hydroxy-2-succinylcyclohexa-2,4-diene-1-carboxylate (pH 8.0, 25°C, recombinant mutant L19A); 330 mM-1 s-1 for (1R,6R)-6-hydroxy-2-succinylcyclohexa-2,4-diene-1-carboxylate (pH 8.0, 25°C, recombinant mutant T291S); 350 mM-1 s-1 for (1R,6R)-6-hydroxy-2-succinylcyclohexa-2,4-diene-1-carboxylate (pH 8.0, 25°C, recombinant mutant F51Y); 370 mM-1 s-1 for (1R,6R)-6-hydroxy-2-succinylcyclohexa-2,4-diene-1-carboxylate (pH 8.0, 25°C, recombinant mutant L48M/F51Y); 400 mM-1 s-1 for (1R,6R)-6-hydroxy-2-succinylcyclohexa-2,4-diene-1-carboxylate (pH 8.0, 25°C, recombinant mutant F51A); 410 mM-1 s-1 for (1R,6R)-6-hydroxy-2-succinylcyclohexa-2,4-diene-1-carboxylate (pH 8.0, 25°C, recombinant mutant S264A); 460 mM-1 s-1 for (1R,6R)-6-hydroxy-2-succinylcyclohexa-2,4-diene-1-carboxylate (pH 8.0, 25°C, recombinant mutant S263G); 480 mM-1 s-1 for (1R,6R)-6-hydroxy-2-succinylcyclohexa-2,4-diene-1-carboxylate (pH 8.0, 25°C, recombinant mutant S262G); 570 mM-1 s-1 for (1R,6R)-6-hydroxy-2-succinylcyclohexa-2,4-diene-1-carboxylate (pH 8.0, 25°C, recombinant mutant L48M); 580 mM-1 s-1 for (1R,6R)-6-hydroxy-2-succinylcyclohexa-2,4-diene-1-carboxylate (pH 8.0, 25°C, recombinant mutant I265A); 960 mM-1 s-1 for (1R,6R)-6-hydroxy-2-succinylcyclohexa-2,4-diene-1-carboxylate (pH 8.0, 25°C, recombinant mutant V233N); 2000 mM-1 s-1 for (1R,6R)-6-hydroxy-2-succinylcyclohexa-2,4-diene-1-carboxylate (pH 8.0, 25°C, recombinant wild-type enzyme)
Function: evolution (the enzyme belongs to the o-succinylbenzoate synthase (OSBS) family, which is part of the enolase superfamily. Some enzymes in the OSBS family catalyze another reaction, N-succinylamino acid racemization (NSAR). NSARs cannot be segregated into a separate family because their sequences are highly similar to those of known OSBSs, and many of them have both OSBS and NSAR activities. Phylogenetic and sequence analysis); metabolism (the enzyme is required for menaquinone biosynthesis)
Variants: F51A (site-directed mutagenesis, the mutant shows reduced activity compared to the wild-type enzyme); F51Y (site-directed mutagenesis, the mutant shows reduced activity compared to the wild-type enzyme); G16P/V17F/V18R/L19T/R20S/D21F/R22G/R23T/L24QL48A (site-directed mutagenesis, the mutant shows reduced activity compared to the wild-type enzyme); G288A (site-directed mutagenesis, the mutant shows highly reduced activity compared to the wild-type enzyme, G288A introduces a steric clash with the substrate, reducing kcat/KM over 500fold); I265A (site-directed mutagenesis, the mutant shows reduced activity compared to the wild-type enzyme); L109A (site-directed mutagenesis, the mutant shows reduced activity compared to the wild-type enzyme); L19A (site-directed mutagenesis, the mutant shows reduced activity compared to the wild-type enzyme); L48A/F51A (site-directed mutagenesis, the mutant shows reduced activity compared to the wild-type enzyme); L48M (site-directed mutagenesis, the mutant shows reduced activity compared to the wild-type enzyme); L48M/F51Y (site-directed mutagenesis, the mutant shows reduced activity compared to the wild-type enzyme); 20s loop is truncated by deleting residues V17, V18, L19, R20, D21, R22, R23, and L24 resulting in a mutant with highly reduced activity compared to the wild-type enzyme; R159M (site-directed mutagenesis, the mutant shows highly reduced activity compared to the wild-type enzyme); S262A/S263A/S264A/I265A (site-directed mutagenesis, the mutant shows reduced activity compared to the wild-type enzyme); S262G (site-directed mutagenesis, the mutant shows reduced activity compared to the wild-type enzyme); S262T (site-directed mutagenesis, the mutant shows reduced activity compared to the wild-type enzyme); S263G (site-directed mutagenesis, the mutant shows reduced activity compared to the wild-type enzyme); S264A (site-directed mutagenesis, the mutant shows reduced activity compared to the wild-type enzyme); T291S (site-directed mutagenesis, the mutant shows reduced activity compared to the wild-type enzyme); V233N (site-directed mutagenesis, the mutant shows reduced activity compared to the wild-type enzyme)
pH optimum: 8 (assay at)
Temperature optimum: 25 °C (assay at)
Cloning: gene menC, phylogenetic analysis, expression of wild-type enzme in Escherichia coli strain BL21(DE3), expression of mutant enzymes in Escherichia coli strain BW25113 (menC::kan), which is converted into a DE3 strain to express T7 RNA polymerase
Names used: OSBS

Odokonyero, D.; Ragumani, S.; Lopez, M.S.; Bonanno, J.B.; Ozerova, N.D.; Woodard, D.R.; Machala, B.W.; Swaminathan, S.; Burley, S.K.; Almo, S.C.; Glasner, M.E. Divergent evolution of ligand binding in the o-succinylbenzoate synthase family (2013), Biochemistry, 52, 7512-7521.
Organisms: Escherichia coli, Thermobifida fusca
Protein: menC (P29208) [Escherichia coli]; menC (Q47Q21) [Thermobifida fusca]
Natural substrates and products: (1R,6R)-6-hydroxy-2-succinylcyclohexa-2,4-diene-1-carboxylate -> 2-succinylbenzoate + H2O [Escherichia coli, Thermobifida fusca]
KM: 0.007 mM for (1R,6R)-6-hydroxy-2-succinylcyclohexa-2,4-diene-1-carboxylate (pH 8.0, 25°C, recombinant mutant R17A) [Thermobifida fusca]; 0.036 mM for (1R,6R)-6-hydroxy-2-succinylcyclohexa-2,4-diene-1-carboxylate (pH 8.0, 25°C, recombinant mutant F16A) [Thermobifida fusca]; 0.038 mM for (1R,6R)-6-hydroxy-2-succinylcyclohexa-2,4-diene-1-carboxylate (pH 8.0, 25°C, recombinant mutant R17A/Y42A) [Thermobifida fusca]; 0.048 mM for (1R,6R)-6-hydroxy-2-succinylcyclohexa-2,4-diene-1-carboxylate (pH 8.0, 25°C, recombinant mutant R17A/F39A) [Thermobifida fusca]; 0.054 mM for (1R,6R)-6-hydroxy-2-succinylcyclohexa-2,4-diene-1-carboxylate (pH 8.0, 25°C, recombinant mutant R15G/F16G/R17G/G18G/I19G) [Thermobifida fusca]; 0.057 mM for (1R,6R)-6-hydroxy-2-succinylcyclohexa-2,4-diene-1-carboxylate (pH 8.0, 25°C, recombinant mutant T75L) [Thermobifida fusca]; 0.078 mM for (1R,6R)-6-hydroxy-2-succinylcyclohexa-2,4-diene-1-carboxylate (pH 8.0, 25°C, recombinant wild-type enzyme) [Escherichia coli]; 0.086 mM for (1R,6R)-6-hydroxy-2-succinylcyclohexa-2,4-diene-1-carboxylate (pH 8.0, 25°C, recombinant mutant G254A) [Thermobifida fusca]; 0.145 mM for (1R,6R)-6-hydroxy-2-succinylcyclohexa-2,4-diene-1-carboxylate (pH 8.0, 25°C, recombinant mutant V230L) [Thermobifida fusca]; 0.154 mM for (1R,6R)-6-hydroxy-2-succinylcyclohexa-2,4-diene-1-carboxylate (pH 8.0, 25°C, recombinant mutant T75A) [Thermobifida fusca]; 0.182 mM for (1R,6R)-6-hydroxy-2-succinylcyclohexa-2,4-diene-1-carboxylate (pH 8.0, 25°C, recombinant wild-type enzyme) [Thermobifida fusca]; 0.256 mM for (1R,6R)-6-hydroxy-2-succinylcyclohexa-2,4-diene-1-carboxylate (pH 8.0, 25°C, recombinant mutant N73A/T75L) [Thermobifida fusca]; 0.3 mM for (1R,6R)-6-hydroxy-2-succinylcyclohexa-2,4-diene-1-carboxylate (pH 8.0, 25°C, recombinant mutant N73L/T75V) [Thermobifida fusca]; 0.304 mM for (1R,6R)-6-hydroxy-2-succinylcyclohexa-2,4-diene-1-carboxylate (pH 8.0, 25°C, recombinant mutant G295A) [Escherichia coli]; 0.322 mM for (1R,6R)-6-hydroxy-2-succinylcyclohexa-2,4-diene-1-carboxylate (pH 8.0, 25°C, recombinant mutant N73A) [Thermobifida fusca]; 0.47 mM for (1R,6R)-6-hydroxy-2-succinylcyclohexa-2,4-diene-1-carboxylate (pH 8.0, 25°C, recombinant mutant R128M) [Thermobifida fusca]; 0.588 mM for (1R,6R)-6-hydroxy-2-succinylcyclohexa-2,4-diene-1-carboxylate (pH 8.0, 25°C, recombinant mutant Y42A) [Thermobifida fusca]; 0.666 mM for (1R,6R)-6-hydroxy-2-succinylcyclohexa-2,4-diene-1-carboxylate (pH 8.0, 25°C, recombinant mutant F39A) [Thermobifida fusca]; 0.668 mM for (1R,6R)-6-hydroxy-2-succinylcyclohexa-2,4-diene-1-carboxylate (pH 8.0, 25°C, recombinant mutant G254T) [Thermobifida fusca]
kcat: 0.1 s-1 for (1R,6R)-6-hydroxy-2-succinylcyclohexa-2,4-diene-1-carboxylate (pH 8.0, 25°C, recombinant mutant R15G/F16G/R17G/G18G/I19G) [Thermobifida fusca]; 0.18 s-1 for (1R,6R)-6-hydroxy-2-succinylcyclohexa-2,4-diene-1-carboxylate (pH 8.0, 25°C, recombinant mutant N73L/T75V) [Thermobifida fusca]; 0.2 s-1 for (1R,6R)-6-hydroxy-2-succinylcyclohexa-2,4-diene-1-carboxylate (pH 8.0, 25°C, recombinant mutant R17A/F39A) [Thermobifida fusca]; 0.36 s-1 for (1R,6R)-6-hydroxy-2-succinylcyclohexa-2,4-diene-1-carboxylate (pH 8.0, 25°C, recombinant mutant R17A/Y42A) [Thermobifida fusca]; 0.6 s-1 for (1R,6R)-6-hydroxy-2-succinylcyclohexa-2,4-diene-1-carboxylate (pH 8.0, 25°C, recombinant mutant R17A) [Thermobifida fusca]; 4 s-1 for (1R,6R)-6-hydroxy-2-succinylcyclohexa-2,4-diene-1-carboxylate (pH 8.0, 25°C, recombinant mutant G295A) [Escherichia coli]; 4.4 s-1 for (1R,6R)-6-hydroxy-2-succinylcyclohexa-2,4-diene-1-carboxylate (pH 8.0, 25°C, recombinant mutant F16A) [Thermobifida fusca]; 5.1 s-1 for (1R,6R)-6-hydroxy-2-succinylcyclohexa-2,4-diene-1-carboxylate (pH 8.0, 25°C, recombinant mutant N73A/T75L) [Thermobifida fusca]; 10 s-1 for (1R,6R)-6-hydroxy-2-succinylcyclohexa-2,4-diene-1-carboxylate (pH 8.0, 25°C, recombinant mutant N73A) [Thermobifida fusca]; 13 s-1 for (1R,6R)-6-hydroxy-2-succinylcyclohexa-2,4-diene-1-carboxylate (pH 8.0, 25°C, recombinant mutant G254T) [Thermobifida fusca]; 16 s-1 for (1R,6R)-6-hydroxy-2-succinylcyclohexa-2,4-diene-1-carboxylate (pH 8.0, 25°C, recombinant mutant G254A) [Thermobifida fusca]; 18 s-1 for (1R,6R)-6-hydroxy-2-succinylcyclohexa-2,4-diene-1-carboxylate (pH 8.0, 25°C, recombinant mutant T75L) [Thermobifida fusca]; 29 s-1 for (1R,6R)-6-hydroxy-2-succinylcyclohexa-2,4-diene-1-carboxylate (pH 8.0, 25°C, recombinant mutant V230L) [Thermobifida fusca]; 55 s-1 for (1R,6R)-6-hydroxy-2-succinylcyclohexa-2,4-diene-1-carboxylate (pH 8.0, 25°C, recombinant mutant T75A) [Thermobifida fusca]; 80 s-1 for (1R,6R)-6-hydroxy-2-succinylcyclohexa-2,4-diene-1-carboxylate (pH 8.0, 25°C, recombinant wild-type enzyme) [Escherichia coli]; 104 s-1 for (1R,6R)-6-hydroxy-2-succinylcyclohexa-2,4-diene-1-carboxylate (pH 8.0, 25°C, recombinant mutant R128M) [Thermobifida fusca]; 122 s-1 for (1R,6R)-6-hydroxy-2-succinylcyclohexa-2,4-diene-1-carboxylate (pH 8.0, 25°C, recombinant wild-type enzyme) [Thermobifida fusca]; 163 s-1 for (1R,6R)-6-hydroxy-2-succinylcyclohexa-2,4-diene-1-carboxylate (pH 8.0, 25°C, recombinant mutant F39A) [Thermobifida fusca]; 210 s-1 for (1R,6R)-6-hydroxy-2-succinylcyclohexa-2,4-diene-1-carboxylate (pH 8.0, 25°C, recombinant mutant Y42A) [Thermobifida fusca]
kcat/KM: 0.61 mM-1 s-1 for (1R,6R)-6-hydroxy-2-succinylcyclohexa-2,4-diene-1-carboxylate (pH 8.0, 25°C, recombinant mutant N73L/T75V) [Thermobifida fusca]; 4.2 mM-1 s-1 for (1R,6R)-6-hydroxy-2-succinylcyclohexa-2,4-diene-1-carboxylate (pH 8.0, 25°C, recombinant mutant R17A/F39A) [Thermobifida fusca]; 9.5 mM-1 s-1 for (1R,6R)-6-hydroxy-2-succinylcyclohexa-2,4-diene-1-carboxylate (pH 8.0, 25°C, recombinant mutant R17A/Y42A) [Thermobifida fusca]; 13 mM-1 s-1 for (1R,6R)-6-hydroxy-2-succinylcyclohexa-2,4-diene-1-carboxylate (pH 8.0, 25°C, recombinant mutant G295A) [Escherichia coli]; 19 mM-1 s-1 for (1R,6R)-6-hydroxy-2-succinylcyclohexa-2,4-diene-1-carboxylate (pH 8.0, 25°C, recombinant mutant G254T) [Thermobifida fusca]; 20 mM-1 s-1 for (1R,6R)-6-hydroxy-2-succinylcyclohexa-2,4-diene-1-carboxylate (pH 8.0, 25°C, recombinant mutant N73A/T75L) [Thermobifida fusca]; 31 mM-1 s-1 for (1R,6R)-6-hydroxy-2-succinylcyclohexa-2,4-diene-1-carboxylate (pH 8.0, 25°C, recombinant mutant N73A) [Thermobifida fusca]; 86 mM-1 s-1 for (1R,6R)-6-hydroxy-2-succinylcyclohexa-2,4-diene-1-carboxylate (pH 8.0, 25°C, recombinant mutant R17A) [Thermobifida fusca]; 120 mM-1 s-1 for (1R,6R)-6-hydroxy-2-succinylcyclohexa-2,4-diene-1-carboxylate (pH 8.0, 25°C, recombinant mutant F16A) [Thermobifida fusca]; 122 mM-1 s-1 for (1R,6R)-6-hydroxy-2-succinylcyclohexa-2,4-diene-1-carboxylate (pH 8.0, 25°C, recombinant wild-type enzyme) [Thermobifida fusca]; 190 mM-1 s-1 for (1R,6R)-6-hydroxy-2-succinylcyclohexa-2,4-diene-1-carboxylate (pH 8.0, 25°C, recombinant mutant G254A) [Thermobifida fusca]; 200 mM-1 s-1 for (1R,6R)-6-hydroxy-2-succinylcyclohexa-2,4-diene-1-carboxylate (pH 8.0, 25°C, recombinant mutant V230L) [Thermobifida fusca]; 220 mM-1 s-1 for (1R,6R)-6-hydroxy-2-succinylcyclohexa-2,4-diene-1-carboxylate (pH 8.0, 25°C, recombinant mutant R128M) [Thermobifida fusca]; 250 mM-1 s-1 for (1R,6R)-6-hydroxy-2-succinylcyclohexa-2,4-diene-1-carboxylate (pH 8.0, 25°C, recombinant mutant F39A) [Thermobifida fusca]; 320 mM-1 s-1 for (1R,6R)-6-hydroxy-2-succinylcyclohexa-2,4-diene-1-carboxylate (pH 8.0, 25°C, recombinant mutant T75L) [Thermobifida fusca]; 360 mM-1 s-1 for (1R,6R)-6-hydroxy-2-succinylcyclohexa-2,4-diene-1-carboxylate (pH 8.0, 25°C, recombinant mutant T75A) [Thermobifida fusca]; 360 mM-1 s-1 for (1R,6R)-6-hydroxy-2-succinylcyclohexa-2,4-diene-1-carboxylate (pH 8.0, 25°C, recombinant mutant Y42A) [Thermobifida fusca]; 670 mM-1 s-1 for (1R,6R)-6-hydroxy-2-succinylcyclohexa-2,4-diene-1-carboxylate (pH 8.0, 25°C, recombinant mutant R15G/F16G/R17G/G18G/I19G) [Thermobifida fusca]; 1000 mM-1 s-1 for (1R,6R)-6-hydroxy-2-succinylcyclohexa-2,4-diene-1-carboxylate (pH 8.0, 25°C, recombinant wild-type enzyme) [Escherichia coli]
Function: evolution (o-succinylbenzoate synthase is a member of the enolase superfamily) [Escherichia coli]; evolution (o-succinylbenzoate synthase is a member of the enolase superfamily, there are significant differences in structure and conformational flexibility between Thermobifida fusca OSBS and other members of the enolase superfamily. The 20s loop, a flexible loop in the active site that permits ligand binding and release in most enolase superfamily proteins, has a four-amino acid deletion and is well-ordered in Thermobifida fusca OSBS. The flexibility of a different region allows the substrate to enter from the other side of the active site) [Thermobifida fusca]; metabolism (o-succinylbenzoate synthase catalyzes a step in menaquinone biosynthesis) [Escherichia coli, Thermobifida fusca]; the 20s loop, a flexible loop in the active site that permits ligand binding and release in most enolase superfamily proteins, has a four-amino acid deletion and is well-ordered in Thermobifida fusca OSBS. The flexibility of a different region allows the substrate to enter from the other side of the active site, active site structure, overview. Comparison of apo and ligand-bound structures of the Mycobacterium tuberculosis enzyme with the Escherichia coli enzyme [Thermobifida fusca]
Variants: F16A (site-directed mutagenesis, the mutant enzyme activity is reduced compared to the wild-type enzyme) [Thermobifida fusca]; F39A (site-directed mutagenesis, the mutant enzyme activity is reduced compared to the wild-type enzyme) [Thermobifida fusca]; G254A (site-directed mutagenesis, the mutant enzyme activity is reduced compared to the wild-type enzyme) [Thermobifida fusca]; G254T (site-directed mutagenesis, the mutant enzyme activity is reduced compared to the wild-type enzyme) [Thermobifida fusca]; G295A (site-directed mutagenesis, the mutant enzyme activity is reduced compared to the wild-type enzyme) [Escherichia coli]; N73A (site-directed mutagenesis, the mutant enzyme activity is reduced compared to the wild-type enzyme) [Thermobifida fusca]; N73A/T75A (site-directed mutagenesis, the mutant is inactive) [Thermobifida fusca]; N73A/T75L (site-directed mutagenesis, the mutant enzyme activity is reduced compared to the wild-type enzyme) [Thermobifida fusca]; N73L/T75V (site-directed mutagenesis, the mutant enzyme activity is reduced compared to the wild-type enzyme) [Thermobifida fusca]; R128M (site-directed mutagenesis, the mutant enzyme activity is reduced compared to the wild-type enzyme) [Thermobifida fusca]; R15G/F16G/R17G/G18G/I19G (site-directed mutagenesis, the mutant enzyme activity is reduced compared to the wild-type enzyme) [Thermobifida fusca]; R17A (site-directed mutagenesis, the mutant enzyme activity is reduced compared to the wild-type enzyme) [Thermobifida fusca]; R17A/F39A (site-directed mutagenesis, the mutant enzyme activity is reduced compared to the wild-type enzyme) [Thermobifida fusca]; R17A/Y42A (site-directed mutagenesis, the mutant enzyme activity is reduced compared to the wild-type enzyme) [Thermobifida fusca]; T75A (site-directed mutagenesis, the mutant enzyme activity is reduced compared to the wild-type enzyme) [Thermobifida fusca]; T75L (site-directed mutagenesis, the mutant enzyme activity is reduced compared to the wild-type enzyme) [Thermobifida fusca]; V230L (site-directed mutagenesis, the mutant enzyme activity is reduced compared to the wild-type enzyme) [Thermobifida fusca]; Y42A (site-directed mutagenesis, the mutant enzyme activity is reduced compared to the wild-type enzyme) [Thermobifida fusca]
pH optimum: 8 (assay at) [Escherichia coli, Thermobifida fusca]
Temperature optimum: 25 °C (assay at) [Escherichia coli, Thermobifida fusca]
Cloning: gene menC, expression of N-terminally His-tagged wild-type and mutant enzymes in Escherichia coli strain BW25113 menC- [Escherichia coli, Thermobifida fusca]
Purification: recombinant N-terminally His-tagged wild-type and mutant enzymes from Escherichia coli strain BW25113 menC- by nickel affinity chromatography [Escherichia coli, Thermobifida fusca]
Names used: OSBS [Escherichia coli, Thermobifida fusca]